# CUL4B-DDB1-TLE3 complex

Organism: Homo sapiens
Source: CORUM
Cell line: HEK293 cells
Purification: coimmunoprecipitation
Reference: PMID 17041588

Subunits (3):
- CUL4B (cullin 4B): Cullin-4B
- DDB1 (damage specific DNA binding protein 1): DNA damage-binding protein 1
- TLE3 (TLE family member 3, transcriptional corepressor): Transducin-like enhancer protein 3

Functions: proteasomal protein catabolic process
